MNXR131034: 6-phosphofructokinase

Reaction: D-allulose 6-phosphate (MNXM1104516) + ATP (MNXM3) = D-Psicose 1,6-bisphosphate (MNXM167579) + ADP (MNXM40333)
Not balanced or not checked.
Compounds:
- D-allulose 6-phosphate (MNXM1104516; chebi:61519), C6H11O9P, charge -2, SMILES O=C(CO)[C@H](O)[C@H](O)[C@H](O)COP(=O)([O-])[O-]
- ATP (MNXM3; chebi:30616), C10H12N5O13P3, charge -4, SMILES NC1=NC=NC2=C1N=CN2[C@@H]1O[C@H](COP(=O)([O-])OP(=O)([O-])OP(=O)([O-])[O-])[C@@H](O)[C@H]1O
- D-Psicose 1,6-bisphosphate (MNXM167579; sabiorkM:27326)
- ADP (MNXM40333; chebi:456216), C10H12N5O10P2, charge -3, SMILES NC1=NC=NC2=C1N=CN2[C@@H]1O[C@H](COP(=O)([O-])OP(=O)([O-])[O-])[C@@H](O)[C@H]1O
EC numbers: 2.7.1.11 (6-phosphofructokinase)

The same reaction in each source database:
- SABIO-RK 12048: ATP + D-Psicose 6-phosphate = ADP + D-Psicose 1,6-bisphosphate
